Curated chemical-gene interactions, Comparative Toxicogenomics Database
Organism: Chlorocebus aethiops

Interactions in context:
- the compound affects the reaction [APEH protein affects the susceptibility to Paraquat] (PMID 15464994)

Compound: epoxomicin (MeSH C078846)
